toluene degradation to 2-hydroxypentadienoate (via toluene-cis-diol)

Source: MetaCyc pathway diagram

Identifier: TOLUENE-DEG-DIOL-PWY

Processes:
1. toluene + NADH + O2 + H+ => NAD+ + (1S,2R)-3-methylcyclohexa-3,5-diene-1,2-diol
   catalysed by: toluene 1,2-dioxygenase (toluene dioxygenase iron-sulfur protein α subunit, TodA, TodB, toluene dioxygenase iron-sulfur protein β subunit) (needs or is activated by FAD) (inhibited by p-chloromercuribenzoate)
2. NAD+ + (1S,2R)-3-methylcyclohexa-3,5-diene-1,2-diol => 3-methylcatechol + H+ + NADH
   catalysed by: TodD
3. O2 + 3-methylcatechol => (2Z,4E)-2-hydroxy-5-methyl-6-oxohexa-2,4-dienoate + H+
   catalysed by: TodE; 3-methylcatechol 2,3-dioxygenase; TbuE; TomB
4. H2O + (2Z,4E)-2-hydroxy-5-methyl-6-oxohexa-2,4-dienoate => (2Z)-2-hydroxypenta-2,4-dienoate + acetate + H+
   catalysed by: 2-hydroxymuconate semialdehyde hydrolase; 2-hydroxy-6-oxohepta-2,4-dienoate hydrolase; TodF
